Protein: Arhgap18 (Rho GTPase activating protein 18)
Species: Mus musculus
Database: PhosphoSitePlus regulatory sites
Protein type: GAP; GAP, Rac/Rho
UniProt: Q8K0Q5

Modified sites with a known effect (1):
- T156 phosphorylation: RVETVSQtLRKKNKQ | process: cytoskeletal reorganization | note: spine development | PMID 25456499
